Risedronate sodium monohydrate
KEGG drug D11570

Properties:
* Formula: C7H10NO7P2. Na. H2O
* Exact mass: 322.9936
* Mol weight: 323.11

Efficacy:
* Antiresorptive, Osteoporosis agent, Farnesylpyrophosphate synthetase inhibitor

Diseases:
* Osteoporosis
* Glucocorticoid-induced osteoporosis
* Paget's disease

Targets:
* FDPS

Pathways of the targets:
* Terpenoid backbone biosynthesis (hsa00900)

Class:
* Musculo-skeletal system agent
* DG03232  Osteoporosis agent
* DG01600  Bisphosphonate

Classification:
* Anatomical Therapeutic Chemical (ATC) classification > M MUSCULO-SKELETAL SYSTEM > M05 DRUGS FOR TREATMENT OF BONE DISEASES > M05B DRUGS AFFECTING BONE STRUCTURE AND MINERALIZATION > M05BA Bisphosphonates > M05BA07 Risedronic acid
* USP drug classification > Metabolic Bone Disease Agents > Bisphosphonates > Risedronate
* Drug groups > Musculo-skeletal system agent > DG03232  Osteoporosis agent > DG01600  Bisphosphonate > DG00786  Risedronic acid
* Drug classes > Musculo-skeletal system agent > DG03232  Osteoporosis agent
* Target-based classification of drugs > Enzymes > Transferases (EC2) > Alkyl/Aryl transferases > FDPS

Comment:
* Bisphosphonate
* ATC code: M05BA07
* Chemical structure group: DG00786
* Product (DG00786): D00942<US> D03234<JP/US> D11570<US>

Cross-references:
* CAS: 353228-19-0
* PubChem: 384585545
